MNXR192644: reaction in the MetaNetX namespace

Reaction: GTP + oxidized coenzyme F420-2 = diphosphate + oxidized factor 390-G
Mass and charge balanced.
Compounds:
- GTP (MNXM1103553; chebi:37565), C10H12N5O14P3, charge -4, SMILES NC1=NC2=C(N=CN2[C@@H]2O[C@H](COP(=O)([O-])OP(=O)([O-])OP(=O)([O-])[O-])[C@@H](O)[C@H]2O)C(=O)N1
- oxidized coenzyme F420-2 (MNXM1364226; chebi:57922), C29H31N5O18P, charge -5, SMILES C[C@H](OP(=O)([O-])OC[C@@H](O)[C@@H](O)[C@@H](O)CN1C2=CC(O)=CC=C2C=C2C(=O)[N-]C(=O)N=C21)C(=O)N[C@@H](CCC(=O)N[C@@H](CCC(=O)[O-])C(=O)[O-])C(=O)[O-]
- diphosphate (MNXM11; chebi:33019), HO7P2, charge -3, SMILES [H]OP(=O)([O-])OP(=O)([O-])[O-]
- oxidized factor 390-G (MNXM1364072; metacycM:CPD-19661), C39H42N10O25P2, charge -6, SMILES C[C@H](OP(=O)([O-])OC[C@@H](O)[C@@H](O)[C@@H](O)CN1C2=CC(OP(=O)([O-])OC[C@H]3O[C@@H](N4C=NC5=C4N=C(N)NC5=O)[C@H](O)[C@@H]3O)=CC=C2C=C2C(=O)[N-]C(=O)N=C21)C(=O)N[C@@H](CCC(=O)N[C@@H](CCC(=O)[O-])C(=O)[O-])C(=O)[O-]
EC numbers: 2.7.7.M12

The same reaction in each source database:
- MetaCyc RXN-18273: oxidized factor 420-2 + GTP => oxidized factor 390-G + diphosphate
